Relations of Homo sapiens FAM216B in Comparative Toxicogenomics Database, through Pathway Commons

FAM216B is affected by benzo[a]pyrene [PMID 27901495].